# Protein phosphatase 2 scaffold subunits
Organism: Homo sapiens
Source: HGNC, mainclass

Members (2):
1. PPP2R1A, PPP2R1B